Enzyme: 3-oxocholoyl-CoA 4-desaturase
EC 1.3.1.115
Class: Oxidoreductases > Acting on the CH-CH group of donors > With NAD+ or NADP+ as acceptor
Systematic name: 3-oxocholoyl-CoA Delta4-oxidoreductase
Also called: baiCD (gene name); 3-oxo-choloyl-CoA dehydrogenase

Reaction
  (1) 7alpha,12alpha-dihydroxy-3-oxochol-24-oyl-CoA + NAD+ = 7alpha,12alpha-dihydroxy-3-oxochol-4-en-24-oyl-CoA + NADH + H+
  (2) 7alpha-hydroxy-3-oxochol-24-oyl-CoA + NAD+ = 7alpha-hydroxy-3-oxochol-4-en-24-oyl-CoA + NADH + H+

Reactions in KEGG
  7alpha,12alpha-Dihydroxy-3-oxochol-24-oyl-CoA + NAD+ <=> 7alpha,12alpha-Dihydroxy-3-oxochol-4-en-24-oyl-CoA + NADH + H+ (R12109)
  7alpha-Hydroxy-3-oxochol-24-oyl-CoA + NAD+ <=> 7alpha-Hydroxy-3-oxochol-4-en-24-oyl-CoA + NADH + H+ (R12110)

Substrates
  7alpha,12alpha-dihydroxy-3-oxochol-24-oyl-CoA; NAD+; 7alpha-hydroxy-3-oxochol-24-oyl-CoA

Products
  7alpha,12alpha-dihydroxy-3-oxochol-4-en-24-oyl-CoA; NADH; H+; 7alpha-hydroxy-3-oxochol-4-en-24-oyl-CoA

Pathways
  Secondary bile acid biosynthesis (map00121)

Comment
  Contains flavin. The enzyme, characterized from the bacterium Clostridium scindens, participates in the bile acid 7alpha-dehydroxylation pathway. The enzyme catalyses the stereo-specific oxidation of its substrates and has no activity with the 7beta anomers. cf. EC 1.3.1.116, 7beta-hydroxy-3-oxochol-24-oyl-CoA 4-desaturase.

Orthologs
  3-oxocholoyl-CoA 4-desaturase (baiCD, K15870)

History
  EC 1.3.1.115 created 2018

References
  Kang DJ et al. Clostridium scindens baiCD and baiH genes encode stereo-specific 7alpha/7beta-hydroxy-3-oxo-delta4-cholenoic acid oxidoreductases. Biochim Biophys Acta 1781:16-25 (2008) PMID:18047844
